BAG6 (BCL2-associated athanogene 6)
Signalling relations curated in SPIKE. Organism: Homo sapiens.

Member of: BAG (family)
Upstream: ATR regulates (effect not stated) BAG6 by phosphorylation. QIN [Mu 2007, PMID 17478428]
Interacts with: NOMO1 (IP) [PMID 16169070, 16713569]; NOMO2 (Y2H) [PMID 16169070]; CIAO1 (Y2H) [PMID 17145710, 17353931]; TSC22D1 (Y2H) [PMID 17145710, 17353931]; MARCHF6 (IP) [PMID 16713569]; GET4 (IP) [PMID 16713569]; EFEMP2 (IP) [PMID 16189514, 16713569]; WRAP73 (Y2H) [PMID 17145710, 17353931]; PIK3R4 (Y2H) [PMID 16169070]; OAZ2 (IP) [PMID 16713569]; RNF126 (IP) [PMID 14667819, 16713569]; CDK16 (IP) [PMID 16169070, 16713569]; VANGL1 (Y2H) [PMID 16169070]; CDK4 (IP) [PMID 16169070, 16713569]; HMX3 (Y2H) [PMID 16169070]; C1QBP (IP) [PMID 16713569]; SGTA (IP) [PMID 14667819, 16713569]; STX5 (IP) [PMID 16169070, 16713569]; MAGED1 (Y2H) [PMID 17145710, 17353931]; SMN2 (Y2H) [PMID 16169070]; SMN1 (IP) [PMID 16713569]; NDUFA6 (IP) [PMID 16169070, 16713569]; NBL1 (IP) [PMID 16713569]; TFDP2 (IP) [PMID 16713569]; TFDP1 (IP) [PMID 16713569]
Interacts with: CRIPTO (IP) [PMID 16169070, 16713569]; CRIPTO3 (Y2H) [PMID 16169070]; SETDB1 (IP) [PMID 16169070, 16713569]; FKBP2 (IP) [PMID 16169070, 16713569]; TAC1 (IP) [PMID 16169070, 16713569]; IER3 (Y2H) [PMID 15451437]; ATXN2 (IP) [PMID 16713569]; RAB8A (IP) [PMID 16169070, 16713569]; GLRA2 (IP) [PMID 16169070, 16713569]; ZFYVE9 (IP) [PMID 15231748, 16713569]; UBL7 (IP) [PMID 14667819, 16713569]; DRC9 (IP) [PMID 16713569]; PRDX5 (IP) [PMID 16713569]; UBQLN4 (IP) [PMID 16713569]; RPS27A (IP) [PMID 16713569]; S100A4 (IP) [PMID 16169070, 16713569]; PELP1 (Y2H) [PMID 16169070]; MYDGF (IP) [PMID 16169070, 16713569]; KLHL12 (IP) [PMID 16189514, 16713569]; IL25 (Y2H) [PMID 16169070]; IGFBP5 (IP) [PMID 16169070, 16713569]; ATN1 (IP) [PMID 16713569]; XRN1 (IP) [PMID 15231747, 16713569]; ARPC3 (IP) [PMID 16169070, 16713569]; TENT5A (IP) [PMID 15231748, 16713569]
Interacts with: PRPF40A (IP) [PMID 15231748, 16713569]; DPT (IP) [PMID 16169070, 16713569]; EDN1 (IP) [PMID 16169070, 16713569]; PLPP2 (IP) [PMID 16169070, 16713569]; PLPPR3 (Y2H) [PMID 16169070]; ELP1 (IP) [PMID 16169070, 16713569]; HSPA1A (IP) [PMID 16713569]; PRNP (IP) [PMID 16169070, 16713569]; PPP4C (Y2H) [PMID 17145710, 17353931]; PPT1 (Y2H) [PMID 16169070]; PRG2 (Y2H) [PMID 16169070]; IMMT (IP) [PMID 16169070, 16713569]; DNAJB11 (IP) [PMID 16169070, 16713569]; RPL10 (IP) [PMID 16713569]; CHN2 (IP) [PMID 16169070, 16713569]; REG1B (IP) [PMID 16169070, 16713569]; REG1CP (Y2H) [PMID 16169070]; RCN2 (IP) [PMID 16169070, 16713569]; TOMM20 (IP) [PMID 16169070, 16713569]; CTSH (Y2H) [PMID 16169070]; CTSE (IP) [PMID 16169070, 16713569]; CTSB (IP) [PMID 16169070, 16713569]; PTPN12 (IP) [PMID 15231748, 16713569]; PTH (IP) [PMID 16169070, 16713569]; CSTF2 (IP) [PMID 16169070, 16713569]
Interacts with: B2M (IP) [PMID 16169070, 16713569]